Lpar5 (MGI:MGI:2685918)
Organism: Mus musculus
Type: Gene Ontology causal activity model

Annotated activities:
- Lpar5 acts causally upstream of or within behavioral response to pain [mutant phenotype: PMID 22461625]
- Lpar5 acts causally upstream of or within positive regulation of gene expression (primary input Creb1) [mutant phenotype: PMID 22461625]